Reaction: H2O + alpha-N-Acetylneuraminyl-2,3-beta-D-galactosyl-1,4-N-acetyl-beta-D-glucosaminyl-1,2-alpha-D-mannosyl-1,3-beta-D-mannosyl-1,4-N-acetylglucosamin <-> N-Acetylneuraminate + beta-D-Galactosyl-1,4-N-acetyl-beta-D-glucosaminyl-1,2-alpha-D-mannosyl-1,3-beta-D-mannosyl-1,4-N-acetylglucosamin (SABIO-RK)
MetaNetX Reaction: MNXR132033

Homo sapiens: exo-alpha-sialidase (EC 3.2.1.18). Source: Radioassay method of neuraminidase towards N-acetylneuraminosyl hexasaccharides (PMID 7060278).
  H2O + alpha-N-Acetylneuraminyl-2,3-beta-D-galactosyl-1,4-N-acetyl-beta-D-glucosaminyl-1,2-alpha-D-mannosyl-1,3-beta-D-mannosyl-1,4-N-acetylglucosamin => beta-D-Galactosyl-1,4-N-acetyl-beta-D-glucosaminyl-1,2-alpha-D-mannosyl-1,3-beta-D-mannosyl-1,4-N-acetylglucosamin + N-Acetylneuraminate; tissue fibroblast; rate law Michaelis-Menten; pH 4, 37 °C; concentration(alpha-N-Acetylneuraminyl-2,3-beta-D-galactosyl-1,4-N-acetyl-beta-D-glucosaminyl-1,2-alpha-D-mannosyl-1,3-beta-D-mannosyl-1,4-N-acetylglucosamin) 0 to 0.4 M, Vmax 2.136e-08 mol s^-1 g^-1, concentration(unknown compound) 1.08 mg/ml, Km(alpha-N-Acetylneuraminyl-2,3-beta-D-galactosyl-1,4-N-acetyl-beta-D-glucosaminyl-1,2-alpha-D-mannosyl-1,3-beta-D-mannosyl-1,4-N-acetylglucosamin) 0.00222 M
Homo sapiens: exo-alpha-sialidase (EC 3.2.1.18). Source: Partial characterization and studies of fibroblast and leucocyte neuraminidase activities towards sialyloligosaccharides in adult sialidosis and mucolipidosis II and III (PMID 7317438).
  alpha-N-Acetylneuraminyl-2,3-beta-D-galactosyl-1,4-N-acetyl-beta-D-glucosaminyl-1,2-alpha-D-mannosyl-1,3-beta-D-mannosyl-1,4-N-acetylglucosamin + H2O => N-Acetylneuraminate + beta-D-Galactosyl-1,4-N-acetyl-beta-D-glucosaminyl-1,2-alpha-D-mannosyl-1,3-beta-D-mannosyl-1,4-N-acetylglucosamin; tissue fibroblast; pH 4, 37 °C; Km(alpha-N-Acetylneuraminyl-2,3-beta-D-galactosyl-1,4-N-acetyl-beta-D-glucosaminyl-1,2-alpha-D-mannosyl-1,3-beta-D-mannosyl-1,4-N-acetylglucosamin) 0.00222 M, concentration(alpha-N-Acetylneuraminyl-2,3-beta-D-galactosyl-1,4-N-acetyl-beta-D-glucosaminyl-1,2-alpha-D-mannosyl-1,3-beta-D-mannosyl-1,4-N-acetylglucosamin) 0.0004 to 0.0007 M, Vmax 2.136e-08 mol s^-1 g^-1, concentration(unknown compound) 1 to 2 mg/ml
  H2O + alpha-N-Acetylneuraminyl-2,3-beta-D-galactosyl-1,4-N-acetyl-beta-D-glucosaminyl-1,2-alpha-D-mannosyl-1,3-beta-D-mannosyl-1,4-N-acetylglucosamin => N-Acetylneuraminate + beta-D-Galactosyl-1,4-N-acetyl-beta-D-glucosaminyl-1,2-alpha-D-mannosyl-1,3-beta-D-mannosyl-1,4-N-acetylglucosamin; tissue leukocyte; pH 4.4, 37 °C; concentration(alpha-N-Acetylneuraminyl-2,3-beta-D-galactosyl-1,4-N-acetyl-beta-D-glucosaminyl-1,2-alpha-D-mannosyl-1,3-beta-D-mannosyl-1,4-N-acetylglucosamin) 0.0004 to 0.0007 M, Vmax 1.972e-09 mol s^-1 g^-1, Km(alpha-N-Acetylneuraminyl-2,3-beta-D-galactosyl-1,4-N-acetyl-beta-D-glucosaminyl-1,2-alpha-D-mannosyl-1,3-beta-D-mannosyl-1,4-N-acetylglucosamin) 0.00154 M, concentration(unknown compound) 1 to 4 mg/ml